CAT: innate immunity interactions
Curated in InnateDB. Organism: Homo sapiens.

- APP interacts with CAT (physical association). protein array, PMID 21832049
- CAT interacts with GRB2 (physical association). anti bait coimmunoprecipitation, epithelial cell, cervical cancer cell line, PMID 15182856
- CAT physically interacts with GRB2 (physical interaction). far western blotting, PMID 15182856
- TLR10 physically interacts with CAT (physical interaction). two hybrid, PMID 16482509